Gluconeogenesis in Pichia angusta (Yeast) (Hansenula polymorpha)

Class: Carbohydrate biosynthesis

Member: Pyruvate carboxylase, gene PYC, UniProt Q8X1T3, EC 6.4.1.1
  hydrogencarbonate + pyruvate + ATP = oxaloacetate + ADP + phosphate + H(+) [RHEA:20844]
  Cofactors: biotin, Zn(2+)
  Location: Cytoplasm
